Organism: Escherichia fergusonii (strain ATCC 35469 / DSM 13698 / CCUG 18766 / IAM 14443 / JCM 21226 / LMG 7866 / NBRC 102419 / NCTC 12128 / CDC 0568-73)

Sub-pathway: XMP from xanthine
Step 1 of 1: Xanthine-guanine phosphoribosyltransferase, gene gpt (EFER_2740), UniProt B7LNG2, EC 2.4.2.-, 2.4.2.22
  guanine + 5-phospho-alpha-D-ribose 1-diphosphate => GMP + diphosphate [RHEA:25424]
  xanthine + 5-phospho-alpha-D-ribose 1-diphosphate => XMP + diphosphate [RHEA:10800]
  hypoxanthine + 5-phospho-alpha-D-ribose 1-diphosphate => IMP + diphosphate [RHEA:17973]
  Cofactors: Mg(2+)
  Location: Cell inner membrane; Peripheral membrane protein
  Function: Purine salvage pathway enzyme that catalyzes the transfer of the ribosyl-5-phosphate group from 5-phospho-alpha-D-ribose 1-diphosphate (PRPP) to the N9 position of the 6-oxopurines guanine and xanthine to form the corresponding ribonucleotides GMP (guanosine 5'-monophosphate) and XMP (xanthosine 5'-monophosphate), with the release of PPi. To a lesser extent, also acts on hypoxanthine.
  Evidence for the pathway: by sequence model

Pathway: XMP biosynthesis via salvage pathway (purine metabolism) in Escherichia fergusonii (strain ATCC 35469 / DSM 13698 / CCUG 18766 / IAM 14443 / JCM 21226 / LMG 7866 / NBRC 102419 / NCTC 12128 / CDC 0568-73).
